Reaction: CTP (MNXM1103718) + Pa hs 20 4 20 4 (MNXM147258) = diphosphate (MNXM11) + Cdpdag hs 20 4 20 4 (MNXM148153)
Not balanced or not checked.
Compounds:
- CTP (MNXM1103718; chebi:37563), C9H12N3O14P3, charge -4, SMILES NC1=NC(=O)N([C@@H]2O[C@H](COP(=O)([O-])OP(=O)([O-])OP(=O)([O-])[O-])[C@@H](O)[C@H]2O)C=C1
- Pa hs 20 4 20 4 (MNXM147258; biggM:pa_hs_20_4_20_4)
- diphosphate (MNXM11; chebi:33019), HO7P2, charge -3, SMILES [H]OP(=O)([O-])OP(=O)([O-])[O-]
- Cdpdag hs 20 4 20 4 (MNXM148153; biggM:cdpdag_hs_20_4_20_4)

The same reaction in each source database:
- BiGG: Diphosphate + Cdpdag hs 20 4 20 4[c] = CTP C9H12N3O14P3 + H+ + Pa hs 20 4 20 4[c]

Names: CDS 20 4 20 4

Source identifiers: BiGG CDS_20_4_20_4
MetaNetX MNXR96580
